Drug: Pegvaliase (INN)
KEGG drug D11077
Also called: Pegvaliase (genetical recombination) (JAN); Pegvaliase-pqpz; Palynziq (TN)

Properties:
  Type: Peptide
  Sequence: MKTLSQAQSK TSSQQFSFTG NSSANVIIGN QKLTINDVAR VARNGTLVSL TNNTDILQGI QASCDYINNA VESGEPIYGV TSGFGGMANV AISREQASEL QTNLVWFLKT GAGNKLPLAD VRAAMLLRAN SHMRGASGIR LELIKRMEIF LNAGVTPYVY EFGSIGASGD LVPLSYITGS LIGLDPSFKV DFNGKEMDAP TALRQLNLSP LTLLPKEGLA MMNGTSVMTG IAANCVYDTQ ILTAIAMGVH ALDIQALNGT NQSFHPFIHN SKPHPGQLWA ADQMISLLAN SQLVRDELDG KHDYRDHELI QDRYSLRCLP QYLGPIVDGI SQIAKQIEIE INSVTDNPLI DVDNQASYHG GNFLGQYVGM GMDHLRYYIG LLAKHLDVQI ALLASPEFSN GLPPSLLGNR ERKVNMGLKG LQICGNSIMP LLTFYGNSIA DRFPTHAEQF NQNINSQGYT SATLARRSVD IFQNYVAIAL MFGVQAVDLR TYKKTGHYDA RASLSPATER LYSAVRHVVG QKPTSDRPYI WNDNEQGLDE HIARISADIA AGGVIVQAVQ DILPSLH

Efficacy:
  Antihyperphenylalaninemia

Diseases:
  Phenylketonuria

Targets:
  PAH* [HSA_VAR:5053v1]

Pathways of the targets:
  Phenylalanine metabolism (hsa00360)
  Phenylalanine, tyrosine and tryptophan biosynthesis (hsa00400)
  Folate biosynthesis (hsa00790)

Networks:
  Phenylalanine and tyrosine metabolism (nt06016)

Classification:
  Anatomical Therapeutic Chemical (ATC) classification > A ALIMENTARY TRACT AND METABOLISM > A16 OTHER ALIMENTARY TRACT AND METABOLISM PRODUCTS > A16A OTHER ALIMENTARY TRACT AND METABOLISM PRODUCTS > A16AB Enzymes > A16AB19 Pegvaliase
  USP drug classification > Genetic, Enzyme, or Protein Disorder: Replacement, Modifiers, Treatment > Pegvaliase
  Therapeutic category of drugs in Japan > 3  Agents affecting metabolism > 39  Other agents affecting metabolism > 399  Miscellaneous > 3999  Others
  Target-based classification of drugs > Enzymes > Oxidoreductases (EC1) > Other monooxygenases > PAH* [HSA_VAR:5053v1]
  New drug approvals in the USA [br08319.html] > New molecular entities and new therapeutic biological products
  New drug approvals in Europe [br08329.html] > European public assessment reports (EPAR) authorised medicine
  New drug approvals in Japan [br08318.html] > Drugs with new active ingredients
  New drug approvals in the USA, Europe and Japan [br08328.html] > Approval dates by FDA, EMA and PMDA
  Pharmacogenomic biomarkers [br08341.html] > Germline mutations in genetic disorder treatments

Comment:
  Phenylalanine ammonia lyase (PAL) derived from Anabaena variabilis
  Reduction of high blood phenylalanine concentrations caused by PAH deficiency
  Therapeutic category: 3999
  ATC code: A16AB19
  Product: D11077<JP/US>

Cross-references:
  CAS: 1585984-95-7
  PubChem: 375581024
